Automatic matches of the figure's words to Homo sapiens gene names (unchecked): MMP3, TLR4, MYD88, APP, NLRP1, MMP8

Caption: Gram-negative bacteria cause neuronal death by triggering the neuron’s TLR4 signaling pathway. They also create a variety of exotoxins that can penetrate the BBB and affect the pathophysiology of AD, such as gingipain, MG, bacterial amyloid, and VacA. Aβ synthesis is enhanced by gingipain and MG, whereas Aβ aggregation is encouraged by bacterial amyloid. Neurofibrillary tangles are caused by tau hyperphosphorylation, likewise fueled by these bacteria and poisons. Furthermore, they cause neurodegeneration and neuronal death by inducing neuroinflammation by activating microglia and astrocytes, which release inflammatory cytokines like IL-6, IL-1β, and IL-18. Reprinted from [69], Copyright @ 2021 by author(s) and Springer Nature
Paper: Role of Microbial Toxins in Neurodegenerative Diseases: Insights and Future Perspectives. Alka Ashok Singh, et al. Biomolecules. 2026 Jun;16(6). PMC13297615, F5
Pathway figure: Gram-negative bacteria cause neuronal death by triggering the neuron’s TLR4 signaling pathway
